microRNA: hsa-miR-3115
Species: Homo sapiens
Database: miRTarBase
Content: experimentally tested microRNA to target interactions; genes are those of the organism named

Weak evidence from HITS-CLIP, PMID 19536157 (2):
ZNF417, FBXO46

Weak evidence from HITS-CLIP, PMID 23313552 (3):
- XTBD1 (XRN2 binding domain containing 1)
- TBPL1 (TATA-box binding protein like 1)
- JARID2 (jumonji and AT-rich interaction domain containing 2)

Weak evidence from HITS-CLIP, PMID 23824327 (4):
- NHSL2 (NHS like 2)
- MTG2 (mitochondrial ribosome associated GTPase 2)
- MELK (maternal embryonic leucine zipper kinase)
- SLC25A33 (solute carrier family 25 member 33)

Weak evidence from HITS-CLIP, PMID 27418678 (1):
- ZSWIM1 (zinc finger SWIM-type containing 1)

Weak evidence from PAR-CLIP, PMID 21572407 (5):
- ACP1 (acid phosphatase 1)
- HYCC1 (hyccin PI4KA lipid kinase complex subunit 1)
- EIF4A3 (eukaryotic translation initiation factor 4A3)
- BRAP (BRCA1 associated protein)
- DDX3Y (DEAD-box helicase 3 Y-linked)

Weak evidence from PAR-CLIP, PMID 22012620 (2):
- BTRC (beta-transducin repeat containing E3 ubiquitin protein ligase)
- DDX3X (DEAD-box helicase 3 X-linked)

Weak evidence from PAR-CLIP, PMID 23446348 (4):
- CALCOCO2 (calcium binding and coiled-coil domain 2)
- DNAJC10 (DnaJ heat shock protein family (Hsp40) member C10)
- H2BC6 (H2B clustered histone 6)
- HNRNPUL1 (heterogeneous nuclear ribonucleoprotein U like 1)

Weak evidence from PAR-CLIP, PMID 23592263 (6):
BCL2L2-PABPN1 BCL3 DUSP18 MRRF PABPN1 ZNF875

Weak evidence from PAR-CLIP, PMID 24398324 (1):
- MAPK6 (mitogen-activated protein kinase 6)

Weak evidence from PAR-CLIP, PMID 26701625 (3):
RTL8C, STK4, STMP1

Weak evidence from PAR-CLIP, PMID 27292025 (1):
TLN1
